Curated chemical-gene interactions, Comparative Toxicogenomics Database (part 34 of 72)
Organism: Homo sapiens

- [Air Pollutants results in increased abundance of the compound] which results in decreased expression of MAOA mRNA (PMID 38156290)
- [Air Pollutants results in increased abundance of the compound] which results in decreased expression of MAP1A mRNA (PMID 38156290)
- [Air Pollutants results in increased abundance of the compound analog] which results in increased expression of MAP1B mRNA (PMID 38156290)
- [Air Pollutants results in increased abundance of the compound] which results in increased expression of MAP1B mRNA (PMID 38156290)
- [Vehicle Emissions results in increased abundance of the compound] which results in increased expression of MAP1LC3A protein (PMID 28013216)
- 3-methyladenine inhibits the reaction [the compound results in increased expression of MAP1LC3B protein] (PMID 28867211)
- 4-phenylbutyric acid inhibits the reaction [the compound results in increased lipidation of MAP1LC3B protein] (PMID 36700298)
- [Air Pollutants results in increased abundance of the compound analog] which results in increased expression of MAP1LC3B mRNA (PMID 38156290)
- [Air Pollutants results in increased abundance of the compound] which results in decreased expression of MAP1LC3B mRNA (PMID 37586242)
- [Air Pollutants results in increased abundance of the compound] which results in increased expression of MAP1LC3B mRNA (PMID 38156290)
- bafilomycin A1 promotes the reaction [the compound results in increased expression of MAP1LC3B protein] (PMID 35872226)
- [Gasoline results in increased abundance of [the compound co-treated with Polycyclic Aromatic Hydrocarbons]] which results in increased expression of MAP1LC3B mRNA (PMID 29432896)
- Sirolimus promotes the reaction [the compound results in increased expression of MAP1LC3B protein] (PMID 35872226)
- spautin-1 inhibits the reaction [the compound results in increased expression of MAP1LC3B protein] (PMID 28867211)
- [Air Pollutants results in increased abundance of the compound] which results in increased expression of MAP1LC3B2 mRNA (PMID 38156290)
- Acetylcysteine inhibits the reaction [the compound results in decreased expression of MAP2 mRNA] (PMID 28153600)
- Glutathione inhibits the reaction [the compound results in decreased expression of MAP2 mRNA] (PMID 28153600)
- [Air Pollutants results in increased abundance of the compound] which results in decreased expression of MAP2K1 mRNA (PMID 37586242)
- Fish Oils inhibits the reaction [[Vehicle Emissions results in increased abundance of the compound] which results in increased phosphorylation of MAP2K4 protein] (PMID 30669248)
- [Vehicle Emissions results in increased abundance of the compound] which results in increased phosphorylation of MAP2K4 protein (PMID 30669248)
- [Air Pollutants results in increased abundance of the compound analog] which results in decreased expression of MAP2K6 mRNA (PMID 38156290)
- [Air Pollutants results in increased abundance of the compound] which results in decreased expression of MAP2K6 mRNA (PMID 38156290)
- [Air Pollutants results in increased abundance of the compound] which results in increased expression of MAP2K7 mRNA (PMID 37586242)
- [Air Pollutants results in increased abundance of the compound] which results in increased expression of MAP3K10 mRNA (PMID 37586242, 38156290)
- [Air Pollutants results in increased abundance of the compound] which results in decreased expression of MAP3K12 mRNA (PMID 38156290)
- [Air Pollutants results in increased abundance of the compound] which results in decreased expression of MAP3K20 mRNA (PMID 37586242)
- [Air Pollutants results in increased abundance of the compound] which results in decreased expression of MAP3K2-DT mRNA (PMID 38156290)
- [Air Pollutants results in increased abundance of the compound] which results in decreased expression of MAP3K4 mRNA (PMID 37586242)
- [Vehicle Emissions results in increased abundance of the compound] which results in increased expression of MAP3K4 mRNA (PMID 36877189)
- [Air Pollutants results in increased abundance of the compound] which results in decreased expression of MAP3K5 mRNA (PMID 37586242)
- [Air Pollutants results in increased abundance of the compound analog] which results in decreased expression of MAP3K6 mRNA (PMID 38156290)
- [MIR149 mRNA affects the susceptibility to [Air Pollutants results in increased abundance of the compound]] which results in decreased expression of MAP3K7 mRNA (PMID 34331613)
- [MIR149 mRNA affects the susceptibility to [Air Pollutants results in increased abundance of the compound]] which results in decreased expression of MAP3K7 protein (PMID 34331613)
- [TAB2 mRNA affects the susceptibility to [Air Pollutants results in increased abundance of the compound]] which results in increased expression of MAP3K7 mRNA (PMID 34331613)
- [TAB2 mRNA affects the susceptibility to [Air Pollutants results in increased abundance of the compound]] which results in increased expression of MAP3K7 protein (PMID 34331613)
- [Air Pollutants results in increased abundance of the compound] which results in decreased expression of MAP3K7CL mRNA (PMID 37586242)
- [Air Pollutants results in increased abundance of the compound] which results in decreased expression of MAP3K8 mRNA (PMID 38156290)
- [Vehicle Emissions results in increased abundance of the compound] which results in increased expression of MAP3K8 mRNA (PMID 36877189)
- [Air Pollutants results in increased abundance of the compound] which results in increased expression of MAP4K2 mRNA (PMID 37586242)
- [Air Pollutants results in increased abundance of the compound] which results in decreased expression of MAP4K3 mRNA (PMID 37586242)
- [Vehicle Emissions results in increased abundance of the compound] which results in increased expression of MAP4K4 mRNA (PMID 36877189)
- [[Gasoline co-treated with Ethanol] results in increased abundance of [the compound co-treated with Polycyclic Aromatic Hydrocarbons]] which results in increased expression of MAP7D1 mRNA (PMID 29432896)
- [[Gasoline co-treated with isobutyl alcohol] results in increased abundance of [the compound co-treated with Polycyclic Aromatic Hydrocarbons]] which results in increased expression of MAP7D1 mRNA (PMID 29432896)
- [Air Pollutants results in increased abundance of the compound] which results in decreased expression of MAP9 mRNA (PMID 37586242)
- [Vehicle Emissions results in increased abundance of the compound] which results in increased expression of MAP9 mRNA (PMID 36877189)
- 2-(2-amino-3-methoxyphenyl)-4H-1-benzopyran-4-one inhibits the reaction [the compound affects the localization of MAPK1 protein modified form] (PMID 19337515)
- AAL 881 inhibits the reaction [the compound affects the localization of MAPK1 protein modified form] (PMID 19337515)
- Acetylcysteine inhibits the reaction [the compound results in increased phosphorylation of MAPK1 protein] (PMID 22867088, 25876056, 32745510)
- [Air Pollutants results in increased abundance of the compound] which results in increased phosphorylation of MAPK1 protein (PMID 35795853)
- dieckol inhibits the reaction [the compound results in increased phosphorylation of MAPK1 protein] (PMID 33164846)
- diphenyleneiodonium inhibits the reaction [the compound results in increased phosphorylation of MAPK1 protein] (PMID 16571865)
- diphlorethohydroxycarmalol inhibits the reaction [the compound results in increased phosphorylation of MAPK1 protein] (PMID 32111060)
- epigallocatechin gallate inhibits the reaction [the compound results in increased phosphorylation of MAPK1 protein] (PMID 31252129)
- Erlotinib Hydrochloride inhibits the reaction [the compound analog results in increased phosphorylation of MAPK1 protein] (PMID 28101945)
- Fish Oils inhibits the reaction [[Vehicle Emissions results in increased abundance of the compound] which results in increased phosphorylation of MAPK1 protein] (PMID 30669248)
- LBT 613 inhibits the reaction [the compound affects the localization of MAPK1 protein modified form] (PMID 19337515)
- Losartan inhibits the reaction [the compound results in increased phosphorylation of MAPK1 protein] (PMID 16079071)
- MAPK1 promotes the reaction [the compound results in increased expression of PTGS2 mRNA] (PMID 28495310)
- MIR6515 mRNA inhibits the reaction [the compound results in increased phosphorylation of MAPK1 protein] (PMID 35798096)
- NCF1 protein affects the reaction [the compound results in increased phosphorylation of MAPK1 protein] (PMID 16571865)
- NOX4 mutant form inhibits the reaction [the compound results in increased phosphorylation of MAPK1 protein] (PMID 17449795)
- Oleic Acid inhibits the reaction [the compound results in increased phosphorylation of MAPK1 protein] (PMID 38456238)
- the compound analog affects the reaction [Lipopolysaccharides results in increased phosphorylation of MAPK1 protein] (PMID 16890772)
- [Peanut Oil results in increased abundance of the compound] which results in decreased expression of MAPK1 mRNA (PMID 31026735)
- [Peanut Oil results in increased abundance of the compound] which results in decreased phosphorylation of MAPK1 protein (PMID 31026735)
- Resveratrol inhibits the reaction [the compound results in increased phosphorylation of MAPK1 protein] (PMID 28495310)
- salvianolic acid B inhibits the reaction [[Air Pollutants results in increased abundance of the compound] which results in increased phosphorylation of MAPK1 protein] (PMID 35795853)
- ST2825 inhibits the reaction [[Air Pollutants results in increased abundance of the compound] which results in increased phosphorylation of MAPK1 protein] (PMID 35795853)
- sulforaphane metabolite promotes the reaction [[Tobacco Smoke Pollution co-treated with the compound] results in increased phosphorylation of MAPK1 protein] (PMID 32387680)
- sulforaphane promotes the reaction [[Tobacco Smoke Pollution co-treated with the compound] results in increased phosphorylation of MAPK1 protein] (PMID 32387680)
- [Tobacco Smoke Pollution co-treated with the compound] results in increased phosphorylation of MAPK1 protein (PMID 32387680)
- U 0126 inhibits the reaction [the compound affects the localization of MAPK1 protein modified form] (PMID 19337515)
- U 0126 inhibits the reaction [the compound results in increased phosphorylation of MAPK1 protein] (PMID 25858758)
- [Vehicle Emissions results in increased abundance of the compound] which results in decreased expression of MAPK1 mRNA (PMID 36877189)
- [Vehicle Emissions results in increased abundance of the compound] which results in increased phosphorylation of MAPK1 protein (PMID 30669248)
- [Air Pollutants results in increased abundance of the compound] which results in decreased expression of MAPK10 mRNA (PMID 38156290)
- [Air Pollutants results in increased abundance of the compound analog] which results in decreased expression of MAPK11 mRNA (PMID 38156290)
- [Air Pollutants results in increased abundance of the compound] which results in decreased expression of MAPK11 mRNA (PMID 38156290)
- [[Gasoline co-treated with 1-Butanol] results in increased abundance of [the compound co-treated with Polycyclic Aromatic Hydrocarbons]] which results in increased expression of MAPK13 mRNA (PMID 29432896)
- Oleic Acid inhibits the reaction [the compound results in increased phosphorylation of MAPK14 protein] (PMID 38456238)
- 2-(2-amino-3-methoxyphenyl)-4H-1-benzopyran-4-one inhibits the reaction [the compound affects the localization of MAPK3 protein modified form] (PMID 19337515)
- AAL 881 inhibits the reaction [the compound affects the localization of MAPK3 protein modified form] (PMID 19337515)
- Acetylcysteine inhibits the reaction [the compound results in increased phosphorylation of MAPK3 protein] (PMID 22867088, 25876056, 32745510)
- [Air Pollutants results in increased abundance of the compound] which results in increased phosphorylation of MAPK3 protein (PMID 35795853)
- dieckol inhibits the reaction [the compound results in increased phosphorylation of MAPK3 protein] (PMID 33164846)
- diphenyleneiodonium inhibits the reaction [the compound results in increased phosphorylation of MAPK3 protein] (PMID 16571865)
- diphlorethohydroxycarmalol inhibits the reaction [the compound results in increased phosphorylation of MAPK3 protein] (PMID 32111060)
- epigallocatechin gallate inhibits the reaction [the compound results in increased phosphorylation of MAPK3 protein] (PMID 31252129)
- Erlotinib Hydrochloride inhibits the reaction [the compound analog results in increased phosphorylation of MAPK3 protein] (PMID 28101945)
- Fish Oils inhibits the reaction [[Vehicle Emissions results in increased abundance of the compound] which results in increased phosphorylation of MAPK3 protein] (PMID 30669248)
- [[Gasoline co-treated with 1-Butanol] results in increased abundance of [the compound co-treated with Polycyclic Aromatic Hydrocarbons]] which results in increased expression of MAPK3 mRNA (PMID 29432896)
- LBT 613 inhibits the reaction [the compound affects the localization of MAPK3 protein modified form] (PMID 19337515)
- Losartan inhibits the reaction [the compound results in increased phosphorylation of MAPK3 protein] (PMID 16079071)
- MIR6515 mRNA inhibits the reaction [the compound results in increased phosphorylation of MAPK3 protein] (PMID 35798096)
- NCF1 protein affects the reaction [the compound results in increased phosphorylation of MAPK3 protein] (PMID 16571865)
- NOX4 mutant form inhibits the reaction [the compound results in increased phosphorylation of MAPK3 protein] (PMID 17449795)
- Oleic Acid inhibits the reaction [the compound results in increased phosphorylation of MAPK3 protein] (PMID 38456238)
- [Peanut Oil results in increased abundance of the compound] which results in decreased expression of MAPK3 mRNA (PMID 31026735)
- [Peanut Oil results in increased abundance of the compound] which results in decreased phosphorylation of MAPK3 protein (PMID 31026735)
- Resveratrol inhibits the reaction [the compound results in increased phosphorylation of MAPK3 protein] (PMID 28495310)
- salvianolic acid B inhibits the reaction [[Air Pollutants results in increased abundance of the compound] which results in increased phosphorylation of MAPK3 protein] (PMID 35795853)
- ST2825 inhibits the reaction [[Air Pollutants results in increased abundance of the compound] which results in increased phosphorylation of MAPK3 protein] (PMID 35795853)
- sulforaphane metabolite promotes the reaction [[Tobacco Smoke Pollution co-treated with the compound] results in increased phosphorylation of MAPK3 protein] (PMID 32387680)
- sulforaphane promotes the reaction [[Tobacco Smoke Pollution co-treated with the compound] results in increased phosphorylation of MAPK3 protein] (PMID 32387680)
- [Tobacco Smoke Pollution co-treated with the compound] results in increased phosphorylation of MAPK3 protein (PMID 32387680)
- U 0126 inhibits the reaction [the compound affects the localization of MAPK3 protein modified form] (PMID 19337515)
- U 0126 inhibits the reaction [the compound results in increased phosphorylation of MAPK3 protein] (PMID 25858758)
- [Vehicle Emissions results in increased abundance of the compound] which results in increased phosphorylation of MAPK3 protein (PMID 30669248)
- [Air Pollutants results in increased abundance of the compound] which affects the methylation of and affects the expression of MAPK6 mRNA (PMID 33212358)
- [Air Pollutants results in increased abundance of the compound] which results in increased expression of MAPK6 mRNA (PMID 38156290)
- [Vehicle Emissions results in increased abundance of the compound] which affects the expression of MAPK6 mRNA (PMID 36877189)
- diphlorethohydroxycarmalol inhibits the reaction [the compound results in increased phosphorylation of MAPK8 protein] (PMID 32111060)
- epigallocatechin gallate inhibits the reaction [the compound results in increased phosphorylation of MAPK8 protein] (PMID 31252129)
- Fish Oils inhibits the reaction [[Vehicle Emissions results in increased abundance of the compound] which results in increased phosphorylation of MAPK8 protein] (PMID 30669248)
- [MIR149 mRNA affects the susceptibility to [Air Pollutants results in increased abundance of the compound]] which results in decreased expression of MAPK8 mRNA (PMID 34331613)
- Oleic Acid inhibits the reaction [the compound results in increased phosphorylation of MAPK8 protein] (PMID 38456238)
- sulforaphane metabolite promotes the reaction [[Tobacco Smoke Pollution co-treated with the compound] results in increased phosphorylation of MAPK8 protein] (PMID 32387680)
- sulforaphane promotes the reaction [[Tobacco Smoke Pollution co-treated with the compound] results in increased phosphorylation of MAPK8 protein] (PMID 32387680)
- [TAB2 mRNA affects the susceptibility to [Air Pollutants results in increased abundance of the compound]] which results in increased expression of MAPK8 mRNA (PMID 34331613)
- [Tobacco Smoke Pollution co-treated with the compound] results in increased phosphorylation of MAPK8 protein (PMID 32387680)
- [Vehicle Emissions results in increased abundance of the compound] which results in increased phosphorylation of MAPK8 protein (PMID 30669248)
- [Air Pollutants results in increased abundance of the compound] which results in increased expression of MAPK8IP1 mRNA (PMID 37586242)
- [Air Pollutants results in increased abundance of the compound] which results in increased expression of MAPK8IP3 mRNA (PMID 37586242)
- [the compound co-treated with Biological Products] results in increased expression of MAPK9 mRNA (PMID 23454527)
- sulforaphane metabolite promotes the reaction [[Tobacco Smoke Pollution co-treated with the compound] results in increased phosphorylation of MAPK9 protein] (PMID 32387680)
- sulforaphane promotes the reaction [[Tobacco Smoke Pollution co-treated with the compound] results in increased phosphorylation of MAPK9 protein] (PMID 32387680)
- [Tobacco Smoke Pollution co-treated with the compound] results in increased phosphorylation of MAPK9 protein (PMID 32387680)
- [Vehicle Emissions results in increased abundance of the compound] which results in increased expression of MAPKAP1 mRNA (PMID 36877189)
- [[Gasoline co-treated with 1-Butanol] results in increased abundance of [the compound co-treated with Polycyclic Aromatic Hydrocarbons]] which results in increased expression of MAPKAPK2 mRNA (PMID 29432896)
- [Gasoline results in increased abundance of [the compound co-treated with Polycyclic Aromatic Hydrocarbons]] which results in increased expression of MAPKAPK2 mRNA (PMID 29432896)
- [Air Pollutants results in increased abundance of the compound] which results in decreased expression of MAPRE2 mRNA (PMID 38156290)
- [[Gasoline co-treated with Ethanol] results in increased abundance of [the compound co-treated with Polycyclic Aromatic Hydrocarbons]] which results in increased expression of MAPRE2 mRNA (PMID 29432896)
- [Air Pollutants results in increased abundance of the compound] which results in increased expression of MAPRE3 mRNA (PMID 37586242)
- [Air Pollutants results in increased abundance of the compound] which results in decreased expression of MAPT mRNA (PMID 38156290)
- [Air Pollutants results in increased abundance of the compound] which results in increased expression of MARCHF10 mRNA (PMID 37586242)
- [Air Pollutants results in increased abundance of the compound] which results in decreased expression of MARCHF2 mRNA (PMID 38156290)
- [Air Pollutants results in increased abundance of the compound] which results in decreased expression of MARCHF5 mRNA (PMID 37586242)
- [Air Pollutants results in increased abundance of the compound analog] which results in decreased expression of MARCKS mRNA (PMID 38156290)
- [Air Pollutants results in increased abundance of the compound] which results in decreased expression of MARCKS mRNA (PMID 38156290)
- [Air Pollutants results in increased abundance of the compound] which results in decreased expression of MARCKSL1 mRNA (PMID 38156290)
- [Air Pollutants results in increased abundance of the compound] which results in increased expression of MARCO mRNA (PMID 37586242)
- [Air Pollutants results in increased abundance of the compound analog] which results in increased expression of MARS1 mRNA (PMID 38156290)
- [Air Pollutants results in increased abundance of the compound] which results in increased expression of MARS1 mRNA (PMID 38156290)
- [[Gasoline co-treated with 1-Butanol] results in increased abundance of [the compound co-treated with Polycyclic Aromatic Hydrocarbons]] which results in increased expression of MARS1 mRNA (PMID 29432896)
- [Air Pollutants results in increased abundance of the compound] which results in decreased expression of MASTL mRNA (PMID 37586242)
- [[Gasoline co-treated with isobutyl alcohol] results in increased abundance of [the compound co-treated with Polycyclic Aromatic Hydrocarbons]] which results in decreased expression of MAT2B mRNA (PMID 29432896)
- [Vehicle Emissions results in increased abundance of the compound] which results in decreased expression of MAT2B mRNA (PMID 36877189)
- [Vehicle Emissions results in increased abundance of the compound] which results in increased expression of MATN2 mRNA (PMID 36877189)
- [Air Pollutants results in increased abundance of the compound] which results in decreased expression of MATN3 mRNA (PMID 37586242)
- [Air Pollutants results in increased abundance of the compound] which results in increased expression of MATN4 mRNA (PMID 37586242)
- [Vehicle Emissions results in increased abundance of the compound] which results in increased expression of MATR3 mRNA (PMID 36877189)
- 2-methyl-2H-pyrazole-3-carboxylic acid (2-methyl-4-o-tolylazophenyl)amide inhibits the reaction [the compound results in decreased expression of MAX mRNA] (PMID 28655636)
- [Air Pollutants results in increased abundance of the compound] which results in increased expression of MAZ mRNA (PMID 37586242)
- [Air Pollutants results in increased abundance of the compound] which results in decreased expression of MB21D2 mRNA (PMID 37586242)
- [Air Pollutants results in increased abundance of the compound] which results in increased expression of MBD1 mRNA (PMID 38156290)
- [Air Pollutants results in increased abundance of the compound] which results in decreased expression of MBD4 mRNA (PMID 37586242)
- [Air Pollutants results in increased abundance of the compound] which results in decreased expression of MBD5 mRNA (PMID 37586242)
- [Air Pollutants results in increased abundance of the compound] which results in increased expression of MBD6 mRNA (PMID 37586242)
- [Air Pollutants results in increased abundance of the compound] which results in decreased expression of MBIP mRNA (PMID 37586242)
- [Vehicle Emissions results in increased abundance of the compound] which results in increased expression of MBNL1 mRNA (PMID 36877189)
- [Air Pollutants results in increased abundance of the compound] which results in decreased expression of MBNL2 mRNA (PMID 38156290)
- [Air Pollutants results in increased abundance of the compound] which results in increased expression of MBNL3 mRNA (PMID 38200189)
- [[Gasoline co-treated with isobutyl alcohol] results in increased abundance of [the compound co-treated with Polycyclic Aromatic Hydrocarbons]] which results in increased expression of MBTPS1 mRNA (PMID 29432896)
- [Air Pollutants results in increased abundance of the compound analog] which results in decreased expression of MC1R mRNA (PMID 38156290)
- [Air Pollutants results in increased abundance of the compound] which results in decreased expression of MCAM mRNA (PMID 38156290)
- [Air Pollutants results in increased abundance of the compound] which results in decreased expression of MCAT mRNA (PMID 38156290)
- [Air Pollutants results in increased abundance of the compound analog] which results in decreased expression of MCC mRNA (PMID 38156290)
- [Air Pollutants results in increased abundance of the compound] which results in decreased expression of MCC mRNA (PMID 37586242, 38156290)
- [Air Pollutants results in increased abundance of the compound] which results in decreased expression of MCEE mRNA (PMID 37586242)
- hyperoside inhibits the reaction [the compound results in decreased expression of MCL1 protein] (PMID 38848825)
- [Air Pollutants results in increased abundance of the compound] which results in decreased expression of MCM10 mRNA (PMID 37586242)
- [Air Pollutants results in increased abundance of the compound] which results in decreased expression of MCM2 mRNA (PMID 37586242)
- [[Gasoline co-treated with 1-Butanol] results in increased abundance of [the compound co-treated with Polycyclic Aromatic Hydrocarbons]] which results in increased expression of MCM5 mRNA (PMID 29432896)
- [[Gasoline co-treated with Ethanol] results in increased abundance of [the compound co-treated with Polycyclic Aromatic Hydrocarbons]] which results in increased expression of MCM5 mRNA (PMID 29432896)
- [Air Pollutants results in increased abundance of the compound] which results in decreased expression of MCM6 mRNA (PMID 37586242)
- [[Gasoline co-treated with 1-Butanol] results in increased abundance of [the compound co-treated with Polycyclic Aromatic Hydrocarbons]] which results in decreased expression of MCM6 mRNA (PMID 29432896)
- [[Gasoline co-treated with isobutyl alcohol] results in increased abundance of [the compound co-treated with Polycyclic Aromatic Hydrocarbons]] which results in decreased expression of MCM7 mRNA (PMID 29432896)
- [[Gasoline co-treated with 1-Butanol] results in increased abundance of [the compound co-treated with Polycyclic Aromatic Hydrocarbons]] which results in decreased expression of MCM8 mRNA (PMID 29432896)
- [Air Pollutants results in increased abundance of the compound] which results in decreased expression of MCMBP mRNA (PMID 37586242)
- [Air Pollutants results in increased abundance of the compound] which results in increased expression of MCOLN3 mRNA (PMID 38156290)
- [Vehicle Emissions results in increased abundance of the compound] which results in increased expression of MCPH1 mRNA (PMID 36877189)
- [Air Pollutants results in increased abundance of the compound analog] which results in decreased expression of MCRIP2 mRNA (PMID 38156290)
- [Air Pollutants results in increased abundance of the compound] which results in decreased expression of MCTP1 mRNA (PMID 37586242)
- [Air Pollutants results in increased abundance of the compound] which results in increased expression of MCTP1 mRNA (PMID 38156290)
- [Air Pollutants results in increased abundance of the compound] which results in decreased expression of MCUB mRNA (PMID 37586242)
- [Air Pollutants results in increased abundance of the compound] which results in decreased expression of MDFIC mRNA (PMID 37586242)
- [Air Pollutants results in increased abundance of the compound] which results in decreased expression of MDH1 mRNA (PMID 37586242)
- [Air Pollutants results in increased abundance of the compound] which results in decreased expression of MDH2 mRNA (PMID 37586242)
- 2-methyl-2H-pyrazole-3-carboxylic acid (2-methyl-4-o-tolylazophenyl)amide inhibits the reaction [the compound results in decreased expression of MDK mRNA] (PMID 28655636)
- [Air Pollutants results in increased abundance of the compound] which results in increased expression of MDK mRNA (PMID 37586242)
- [[Gasoline co-treated with 1-Butanol] results in increased abundance of [the compound co-treated with Polycyclic Aromatic Hydrocarbons]] which results in increased expression of MDK mRNA (PMID 29432896)
- [Gasoline results in increased abundance of [the compound co-treated with Polycyclic Aromatic Hydrocarbons]] which results in increased expression of MDK mRNA (PMID 29432896)
- [Air Pollutants results in increased abundance of the compound] which results in decreased expression of MDM1 mRNA (PMID 37586242)
- [Air Pollutants results in increased abundance of the compound] which results in increased expression of MDM2 mRNA (PMID 36442402, 38156290)
- [Vehicle Emissions results in increased abundance of the compound] which affects the expression of MDM2 mRNA (PMID 36877189)
- [Vehicle Emissions results in increased abundance of the compound] which results in decreased expression of MDM2 protein (PMID 28013216)
- [[Vehicle Emissions results in increased abundance of the compound] which results in decreased expression of MDM2 protein] which results in increased expression of TP53 protein (PMID 28013216)
- [Vehicle Emissions results in increased abundance of the compound] which results in increased expression of MDM2 protein (PMID 28013216)
- [Vehicle Emissions results in increased abundance of the compound] which results in increased expression of MDM4 mRNA (PMID 36877189)
- [Air Pollutants results in increased abundance of the compound analog] which results in increased expression of ME1 mRNA (PMID 38156290)
- [Air Pollutants results in increased abundance of the compound] which results in decreased expression of ME1 mRNA (PMID 37586242)
- [Vehicle Emissions results in increased abundance of the compound] which results in decreased expression of ME2 mRNA (PMID 36877189)
- [Air Pollutants results in increased abundance of the compound] which results in decreased expression of MECOM mRNA (PMID 38156290)
- [Vehicle Emissions results in increased abundance of the compound] which results in increased expression of MECOM mRNA (PMID 36877189)
- [Air Pollutants results in increased abundance of the compound] which results in increased expression of MED12 mRNA (PMID 37586242)
- [Gasoline results in increased abundance of [the compound co-treated with Polycyclic Aromatic Hydrocarbons]] which results in increased expression of MED15 mRNA (PMID 29432896)
- [Air Pollutants results in increased abundance of the compound] which results in decreased expression of MED17 mRNA (PMID 37586242)

Compound: Particulate Matter (MeSH D052638)
